Organism: Homo sapiens
Modification: dephosphorylation

Substrates and sites (the sources may list a subunit or partner of the modifying enzyme):
1. CAV1: Tyr14 [DEPOD; PMID 20940300]
2. FYN: Tyr420 [SIGNOR; PMID 22080863]
3. GHR: Tyr332 [SIGNOR; PMID 12907755]; Tyr487 [SIGNOR; PMID 12907755]; Tyr534 [SIGNOR; PMID 12907755]; Tyr566 [SIGNOR; PMID 12907755]
4. GJA1: Tyr247 [SIGNOR; PMID 24849651]; Tyr265 [SIGNOR; PMID 24849651]
5. INSR: Tyr999 [HPRD, SIGNOR; PMID 15632081, 10734133]; Tyr1185 [SIGNOR; PMID 10734133]; Tyr1189 [DEPOD, HPRD, SIGNOR; PMID 10734133, 12612081, 15192089, 15588985, 30230471]; Tyr1190 [DEPOD, HPRD, SIGNOR; PMID 10734133, 12612081, 15192089, 15588985, 1373652, 30230471]
6. JAK1: Tyr1034 [HPRD, SIGNOR; PMID 11909529, 15588985]; Tyr1035 [HPRD, SIGNOR; PMID 11909529, 15588985]
7. KDR: Tyr996 [DEPOD, SIGNOR; PMID 18840653]; Tyr1054 [DEPOD, SIGNOR; PMID 18840653]; Tyr1059 [DEPOD, SIGNOR; PMID 18840653, 29955047]; Tyr1175 [SIGNOR; PMID 29955047]; Tyr1214 [DEPOD, SIGNOR; PMID 18840653]
8. MET: Tyr1234 [DEPOD, SIGNOR; PMID 18819921]; Tyr1235 [DEPOD, SIGNOR; PMID 18819921]
9. PDGFRB: Tyr579 [HPRD; PMID 14966296, 15588985]; Tyr751 [HPRD; PMID 14966296, 15588985]; Tyr771 [DEPOD, HPRD, SIGNOR; PMID 14966296, 15588985]; Tyr1021 [DEPOD, HPRD, SIGNOR; PMID 14966296, 15588985]
10. SHC1: Tyr239 [DEPOD; PMID 9488479]; Tyr349 [HPRD, SIGNOR; PMID 15588985, 9488479]
11. SRC: Tyr419 [DEPOD, HPRD; PMID 15696169]
12. STAT1: Tyr701 [DEPOD, SIGNOR; PMID 12138178, 12171910, 12923054]
13. STAT3: Tyr705 [SIGNOR; PMID 12138178, 15780598]
14. WASL: Tyr256 [DEPOD, SIGNOR; PMID 16293614]

Enzyme: PTPN2
Protein name: Tyrosine-protein phosphatase non-receptor type 2